CABLES1 (Homo sapiens): relations recorded in PhosphoSitePlus

CABLES1 has its phosphorylation controlled by AKT1 [PMID 18220336, 18691976, 19276368, 19369195, 20071362, 20097925 and 12 more]; CDK3 [PMID 11733001, 18691976, 19369195, 22617229, 24782546, 27251275].